MNXR188970: UDP-glucuronosyltransferase 1-10 precursor, microsomal

Reaction: UDP (MNXM1102128) + 3alpha-hydroxyetiocholan-17-one 3-O-(beta-D-glucuronate) (MNXM1103691) + H(+) (MNXM1) = UDP-alpha-D-glucuronate (MNXM1104890) + 3alpha-hydroxy-5beta-androstan-17-one (MNXM732617)
Mass and charge balanced.
Compounds:
- UDP (MNXM1102128; chebi:58223), C9H11N2O12P2, charge -3, SMILES O=C1C=CN([C@@H]2O[C@H](COP(=O)([O-])OP(=O)([O-])[O-])[C@@H](O)[C@H]2O)C(=O)N1
- 3alpha-hydroxyetiocholan-17-one 3-O-(beta-D-glucuronate) (MNXM1103691; chebi:178197), C25H37O8, charge -1, SMILES C[C@]12CC[C@@H](O[C@@H]3O[C@H](C(=O)[O-])[C@@H](O)[C@H](O)[C@H]3O)C[C@H]1CC[C@@H]1[C@@H]2CC[C@]2(C)C(=O)CC[C@@H]12
- H(+) (MNXM1; mnx:PROTON), H, charge 1, SMILES [H+]
- UDP-alpha-D-glucuronate (MNXM1104890; chebi:58052), C15H19N2O18P2, charge -3, SMILES O=C1C=CN([C@@H]2O[C@H](COP(=O)([O-])OP(=O)([O-])O[C@H]3O[C@H](C(=O)[O-])[C@@H](O)[C@H](O)[C@H]3O)[C@@H](O)[C@H]2O)C(=O)N1
- 3alpha-hydroxy-5beta-androstan-17-one (MNXM732617; chebi:28195), C19H30O2, charge 0, SMILES C[C@]12CC[C@@H](O)C[C@H]1CC[C@@H]1[C@@H]2CC[C@]2(C)C(=O)CC[C@@H]12
EC numbers: 2.4.1.17 (glucuronosyltransferase)

The same reaction in each source database:
- BiGG UGT1A7r (UDP-glucuronosyltransferase 1-10 precursor, microsomal): Etiocholan-3alpha-ol-17-one 3-glucuronide + UDP C9H11N2O12P2 = UDP-D-glucuronate + 3alpha-Hydroxy-5beta-androstan-17-one
- KEGG R04352 (UDPglucuronate beta-D-glucuronosyltransferase(acceptor-unspecific)): Etiocholanolone + UDP-glucuronate <=> Etiocholan-3alpha-ol-17-one 3-glucuronide + UDP
- ModelSEED rxn03024 (UDPglucuronate beta-D-glucuronosyltransferase(acceptor-unspecific); R04352): UDPglucuronate + Etiocholan-3alpha-ol-17-one = UDP + Etiocholan-3alpha-ol-17-one 3-glucuronide
- VMH UGT1A7r: UDP-D-glucuronate + 3alpha-hydroxy-5beta-androstan-17-one => 3alpha-hydroxy-5beta-androstan-17-one 3-glucosiduronic acid + UDP
